Kinetic measurements of one enzymatic reaction
Hordeum vulgare: oxalate oxidase (EC 1.2.3.4), P45850. Source: Barley (Hordeum vulgare) oxalate oxidase is a manganese-containing enzyme (PMID 10493928).
  forward direction; tissue seedling; cofactor Mn2+; pH 4, 22 °C; Km(Oxalate) 0.0013 M, kcat 10 s^-1, concentration(Oxalate) 0 to 0.02 M

Reaction: O2 + Oxalate <-> 2 CO2 + H2O2 (SABIO-RK)